Physostigmine
Magallana gigas, Comparative Toxicogenomics Database, MeSH D010830

Physostigmine results in decreased activity of protein:
- ACHE (PMID 15683842)
